Organism: Homo sapiens
Source: UniProt tissue, tissue

Members (6):
- ACKR3, CDH8, FAP, IQSEC3, MIIP, PLXNB3

Category: Glioma cells